Ortholog: BTB/POZ domain-containing protein 18
KEGG ortholog K24811
Symbol: BTBD18

## Genes in model organisms
Homo sapiens (human): BTBD18
Rattus norvegicus (rat): Btbd18
